Organism: Bacillus subtilis 168
Source: DBTBS 4.1

Genes; Synonyms; Direction; Genome position; function, COG ID and conserved groups, where given
ywfB; ipa-80d, ipa-80d; -; 3872588..3873202
ywfC; ipa-81d, ipa-81d; -; 3871891..3872598
ywfD; ipa-82d, ipa-82d; -; 3871127..3871894
ywfE; ipa-83d, ipa-83d; -; 3869690..3871108
ywfF; ipa-84d, ipa-84d; -; 3868509..3869693
ywfG; ipa-85d; -; 3868287..3869486; COG0436E
Operon evidence: Northern blotting (6.7 kb transcript)
Reference: Inaoka T, et al. (2003)
Comments:
Binding factor
Regulation; Location; Absolute position; Binding seq.(cis-element); Experimental evidence
ScoC; Negative; -53:+1; 3874209..3874262; ATCAATATTTTCAAAAAACATTGACAGTTCAATTTCCACTGGATAAAATTTACT
Inaoka T, et al. (2009): PE, GS
SigA; Promoter; -53:+10; 3874200..3874262; ATCAATATTTTCAAAAAACATTGACAGTTCAATTTCCACTGGATAAAATTTACTTAAAATTTT
Inaoka T, et al. (2009): PE, GS
Terminator sequence; Absolute position; Position from stop codon; Free energy [kcal/mol]
Downstream of
CATTACAAGAAACATCCCGCTAAAAAGCGGGATGTTTTTATATGCTTTT >>>>>>>>> <<<<<<<<<
ywfG

Regulated operon: ywfBCDEFG
